Pathway figure: Different Molecular Weight Polysaccharides From Dendrobium officinale Kimura & Migo on Human Colorectal Cancer and Transcriptome Analysis of Differentially Expressed Genes
Paper: Effects of Different Molecular Weight Polysaccharides From Dendrobium officinale Kimura & Migo on Human Colorectal Cancer and Transcriptome Analysis of Differentially Expressed Genes. Shengchang Tao, et al. Front Pharmacol. 2021;12:704486. PMC8678483, F8
Text mining of the figure suggests these Homo sapiens genes: BAX, HTRA2, XIAP, FADD

Caption: “Apoptosis-multiple species” pathway.
